Saponins
Rattus norvegicus, Comparative Toxicogenomics Database, MeSH D012503

Saponins results in decreased expression of mRNA:
- Cyp1a2, Cyp2e1, Ugt1a1, UGT1A6 (PMID 26590097)

Saponins analog results in decreased expression of protein:
- Il18, Il1b, Mmp2, Mmp9 (PMID 18637019)

Saponins results in increased activity of protein:
- Gpt (PMID 26590097)

Saponins results in increased expression of protein:
- Nfkbia (PMID 18637019)

Interactions in context:
- Saponins inhibits the reaction [Galactose results in increased expression of BAX protein] (PMID 25892055)
- Saponins inhibits the reaction [Galactose results in decreased expression of BCL2 protein] (PMID 25892055)
- Saponins inhibits the reaction [[Streptozocin co-treated with Niacinamide] results in decreased activity of CAT protein] (PMID 29247773)
- Saponins inhibits the reaction [Raclopride binds to DRD2 protein] (PMID 16251992)
- Saponins inhibits the reaction [Dietary Fats results in increased expression of FAS protein] (PMID 23319015)
- Saponins inhibits the reaction [Nicotine results in increased expression of FOS protein] (PMID 16251992)
- Saponins inhibits the reaction [Galactose results in decreased expression of GCLC mRNA] (PMID 25892055)
- Saponins inhibits the reaction [bisphenol A results in decreased activity of GLUL protein] (PMID 34434659)
- Saponins inhibits the reaction [bisphenol A affects the expression of GRIN2A mRNA] (PMID 34434659)
- Saponins inhibits the reaction [bisphenol A affects the expression of GRIN2B mRNA] (PMID 34434659)
- Saponins inhibits the reaction [Galactose results in decreased expression of HMOX1 mRNA] (PMID 25892055)
- Saponins inhibits the reaction [[Lipopolysaccharides co-treated with IFNG protein co-treated with TNF protein] results in increased expression of NOS2 mRNA] (PMID 16366677)
- Saponins inhibits the reaction [[Lipopolysaccharides co-treated with IFNG protein co-treated with TNF protein] results in increased expression of NOS2 protein] (PMID 16366677)
- Saponins inhibits the reaction [[Lipopolysaccharides co-treated with IFNG protein co-treated with TNF protein] results in increased expression of SOD2 protein] (PMID 16366677)
- Saponins binds to and results in increased activity of IL2 protein (PMID 18330253)
- Saponins inhibits the reaction [bisphenol A results in increased expression of MAOA protein] (PMID 33666843)
- Saponins inhibits the reaction [Galactose affects the localization of NFE2L2 protein] (PMID 25892055)
- Saponins inhibits the reaction [Galactose results in decreased expression of NQO1 mRNA] (PMID 25892055)
- Saponins analog inhibits the reaction [Zymosan results in increased expression of RELA protein] (PMID 18637019)
- Saponins inhibits the reaction [Galactose results in decreased expression of SIRT1 protein] (PMID 25892055)
- Saponins inhibits the reaction [Galactose results in decreased expression of SOD2 mRNA] (PMID 25892055)
- Saponins inhibits the reaction [Dietary Fats results in increased expression of SREBF1 protein] (PMID 23319015)
- Saponins affects the reaction [bisphenol A affects the expression of TPH2 mRNA] (PMID 33666843)

Effects on cell and tissue processes:
- Saponins inhibits the reaction [bisphenol A results in increased apoptotic chromosome condensation], in Prefrontal Cortex (PMID 34434659)
- Saponins inhibits the reaction [bisphenol A results in increased apoptotic chromosome condensation], in Corpus Striatum (PMID 34434659)
- Saponins inhibits the reaction [bisphenol A results in increased apoptotic process], in Prefrontal Cortex (PMID 34434659)
- Saponins inhibits the reaction [Galactose results in increased apoptotic process] (PMID 25892055)
- Saponins inhibits the reaction [Galactose results in increased apoptotic process], in Cell Line, Tumor (PMID 25892055)
- Saponins inhibits the reaction [bisphenol A affects blood vessel diameter maintenance], in Prefrontal Cortex, Blood Vessels (PMID 34434659)
- Saponins inhibits the reaction [Galactose results in decreased cell population proliferation], in Cell Line, Tumor (PMID 25892055)
- Saponins inhibits the reaction [bisphenol A results in increased cellular response to DNA damage stimulus], in Prefrontal Cortex (PMID 34434659)
- Saponins inhibits the reaction [bisphenol A results in increased cellular response to DNA damage stimulus], in Hippocampus (PMID 34434659)
- Saponins inhibits the reaction [bisphenol A results in increased cellular response to DNA damage stimulus], in Corpus Striatum (PMID 34434659)
- Saponins inhibits the reaction [Galactose results in increased detection of oxidative stress] (PMID 25892055)
- Saponins affects the reaction [[bisphenol A affects dopamine metabolic process] which results in decreased abundance of Dopamine], in Prefrontal Cortex (PMID 33666843)
- Saponins inhibits the reaction [[bisphenol A affects dopamine metabolic process] which results in decreased abundance of Dopamine], in Hippocampus (PMID 33666843)
- Saponins inhibits the reaction [[bisphenol A affects dopamine metabolic process] which results in increased abundance of Dopamine], in Corpus Striatum (PMID 33666843)
- Saponins inhibits the reaction [[bisphenol A affects glutamate metabolic process] which results in increased abundance of Glutamic Acid], in Prefrontal Cortex (PMID 34434659)
- Saponins inhibits the reaction [[bisphenol A affects glutamate metabolic process] which results in increased abundance of Glutamic Acid], in Hippocampus (PMID 34434659)
- Saponins inhibits the reaction [bisphenol A results in decreased glutaminase activity], in Corpus Striatum (PMID 34434659)
- Saponins inhibits the reaction [[bisphenol A affects glutamine metabolic process] which results in decreased abundance of Glutamine], in Prefrontal Cortex (PMID 34434659)
- Saponins inhibits the reaction [[bisphenol A affects glutamine metabolic process] which results in decreased abundance of Glutamine], in Hippocampus (PMID 34434659)
- Saponins inhibits the reaction [[bisphenol A affects glutamine metabolic process] which results in decreased abundance of Glutamine], in Corpus Striatum (PMID 34434659)
- Saponins inhibits the reaction [[Streptozocin co-treated with Niacinamide] results in decreased glutathione biosynthetic process], in Liver (PMID 29247773)
- Saponins inhibits the reaction [Galactose results in decreased glutathione peroxidase activity], in Cerebral Cortex (PMID 25892055)
- Saponins inhibits the reaction [bisphenol A results in decreased grooming behavior] (PMID 33666843)
- Saponins inhibits the reaction [Galactose results in increased lipid catabolic process], in Cerebral Cortex (PMID 25892055)
- Saponins inhibits the reaction [[Streptozocin co-treated with Niacinamide] results in increased lipid catabolic process], in Liver (PMID 29247773)
- Saponins inhibits the reaction [bisphenol A results in increased locomotion involved in locomotory behavior] (PMID 33666843)
- Saponins inhibits the reaction [bisphenol A affects memory] (PMID 33666843)
- Saponins inhibits the reaction [Galactose results in increased mitochondrion disassembly], in Cerebral Cortex (PMID 25892055)
- Saponins inhibits the reaction [[bisphenol A affects nitric oxide metabolic process] which results in increased abundance of Nitric Oxide], in Prefrontal Cortex (PMID 34434659)
- Saponins inhibits the reaction [[bisphenol A affects nitric oxide metabolic process] which results in increased abundance of Nitric Oxide], in Hippocampus (PMID 34434659)
- Saponins inhibits the reaction [[bisphenol A affects nitric oxide metabolic process] which results in increased abundance of Nitric Oxide], in Corpus Striatum (PMID 34434659)
- Saponins inhibits the reaction [Galactose results in decreased nuclear membrane organization], in Cerebral Cortex (PMID 25892055)
- Saponins inhibits the reaction [Galactose results in increased reactive oxygen species metabolic process], in Cell Line, Tumor (PMID 25892055)
- Saponins affects the reaction [[bisphenol A affects serotonin metabolic process] which results in decreased abundance of Serotonin], in Hippocampus (PMID 33666843)
- Saponins affects the reaction [[bisphenol A affects serotonin metabolic process] which results in increased abundance of Serotonin], in Prefrontal Cortex (PMID 33666843)
- Saponins affects the reaction [bisphenol A results in decreased social behavior] (PMID 33666843)
- Saponins inhibits the reaction [Galactose results in decreased superoxide dismutase activity], in Cerebral Cortex (PMID 25892055)
- Saponins inhibits the reaction [[Streptozocin co-treated with Niacinamide] results in decreased superoxide dismutase activity], in Liver (PMID 29247773)
- Saponins inhibits the reaction [bisphenol A results in increased vacuole organization], in Prefrontal Cortex, Cytoplasm (PMID 34434659)
- Saponins inhibits the reaction [bisphenol A results in increased vacuole organization], in Dentate Gyrus, Cytoplasm (PMID 34434659)
- Saponins inhibits the reaction [bisphenol A results in increased vacuole organization], in Corpus Striatum, Cytoplasm (PMID 34434659)
